Pathway figure: Proposed apoptotic signaling pathways modulated by quinazolinedione derivatives in MCF-7 cells
Paper: Quinazolinedione Derivatives as Potential Anticancer Agents Through Apoptosis Induction in MCF-7. Tanapol Limboonreung, et al. Int J Mol Sci. 2025 Jul;26(13). PMC12250072, F4

Caption: Proposed apoptotic signaling pathways modulated by quinazolinedione derivatives in MCF-7 cells. The molecular pathways affected by compound 7 (yellow arrows) and compound 8 (purple arrows) are based on protein expression profiles obtained from the MILLIPLEX® Early Apoptosis 7-Plex Magnetic Bead Kit. Both compounds downregulate phosphorylated Akt (p-Akt), leading to reduced anti-apoptotic Bcl-2 activity and dephosphorylation of Bad, thereby promoting mitochondrial dysfunction and cytochrome c release. Activation of p53 and caspase-9 further supports intrinsic (mitochondrial) apoptosis. Compound 7 uniquely reduces phosphorylated JNK (p-JNK), while compound 8 increases p53 levels. Arrows indicate pro-apoptotic pathways (red) or anti-apoptotic pathways (green). (Created by BioRender.com/Mahidol University) (Version 1.0.0.4)
